MNXR172327: hydroxycinnamate 4-beta-glucosyltransferase

Reaction: Feruloyl-4-O-glucoside + UDP = UDP-alpha-D-glucose + (E)-ferulate
Not balanced or not checked.
Compounds:
- Feruloyl-4-O-glucoside (MNXM1099775; sabiorkM:30269)
- UDP (MNXM1102128; chebi:58223), C9H11N2O12P2, charge -3, SMILES O=C1C=CN([C@@H]2O[C@H](COP(=O)([O-])OP(=O)([O-])[O-])[C@@H](O)[C@H]2O)C(=O)N1
- UDP-alpha-D-glucose (MNXM1364019; chebi:58885), C15H22N2O17P2, charge -2, SMILES O=C1C=CN([C@@H]2O[C@H](COP(=O)([O-])OP(=O)([O-])O[C@H]3O[C@H](CO)[C@@H](O)[C@H](O)[C@H]3O)[C@@H](O)[C@H]2O)C(=O)N1
- (E)-ferulate (MNXM573; chebi:29749), C10H9O4, charge -1, SMILES COC1=CC(/C=C/C(=O)[O-])=CC=C1O
EC numbers: 2.4.1.126 (hydroxycinnamate 4-beta-glucosyltransferase)

The same reaction in each source database:
- SABIO-RK 14465: UDPglucose + Ferulate = UDP + Feruloyl-4-O-glucoside
